Candidate Homo sapiens genes, from OCR of the figure and alias matching: TBXAS1

Caption: a The characterized thalianin pathway in A. thaliana (modified from ref. ). Genes are indicated by arrows: OSC, oxidosqualene cyclase; CYP, cytochrome P450; ACT_IIIa, acyltransferase subfamily IIIa. The compounds are numbered as in ref. . b Comparison of the thalianol cluster from A. thaliana and A. lyrata. Orthologous genes identified by reciprocal blast analysis between the two species are connected with gray lines. c Species tree indicating presence (solid line) or absence (dashed line) of the thalianol cluster. The times of divergence are from Hohmann et al.
Paper: Formation and diversification of a paradigm biosynthetic gene cluster in plants. Zhenhua Liu, et al. Nat Commun. 2020;11:5354. PMC7584637, F1
Pathway figure: Formation and diversification of a paradigm biosynthetic gene cluster in plants
